8-bromoadenosine-3',5'-cyclic monophosphorothioate
organism not stated, Comparative Toxicogenomics Database, MeSH C105593

Effects on cell and tissue processes:
- 8-bromoadenosine-3',5'-cyclic monophosphorothioate affects negative regulation of cAMP-dependent protein kinase activity (PMID 11278616)
